Target: EED
Organism: Homo sapiens
Identifier: O75530
Protein name: Polycomb protein EED

Regulation collected from pathway and interaction resources:
1. E2F1 (Transcription factor E2F1) activates EED [ACSN, SPIKE; PMID 14532106, 18319725]
2. E2F2 (Transcription factor E2F2) activates EED [ACSN, SPIKE; PMID 14532106, 18319725]
3. E2F3 (Transcription factor E2F3) activates EED [ACSN, SPIKE; PMID 14532106, 18319725]
4. E2F4 (Transcription factor E2F4) inhibits EED [ACSN, SPIKE; PMID 14532106, 18319725]
5. FOXP3 (Forkhead box protein P3) regulates transcription of EED [HTRIdb; PMID 20554955]
6. POU5F1 (POU domain, class 5, transcription factor 1) induces transcription of EED [NTNU.Curated; PMID 18201968]
7. STAT3 (Signal transducer and activator of transcription 3) induces transcription of EED [GEREDB, NTNU.Curated; PMID 18201968]
8. hsa-miR-101-3p targets the mRNA of EED [miRTarBase; PMID 19008416]
9. Binding partners, no direction known: AEBP2 [HINT, HPRD; PMID 15225548, 21078963, 29348366, 33479123, 33514705, 33961781, 37733873]; BMI1 [HINT, InnateDB; PMID 23238014, 24457600]; DDB1 [HINT, SPIKE; PMID 17041588, 23238014, 17145710]; DNMT1 [HINT, HPRD, IntAct, SPIKE; PMID 16357870, 22094255, 17145710]; DNMT3A [HPRD, SPIKE; PMID 16357870, 17145710]; DNMT3B [HINT, HPRD, IntAct, SPIKE; PMID 16357870, 22094255, 17145710]; EED [HINT, HPRD, NetPath; PMID 10581039, 11124122, 12788942, 27121947, 27992714, 28072869, 28092155, 28135235, 28165227, 29904056, 31525019, 32631994, 33684441, 34077206, 34807608, 35352560, 36351927, 9742080, 20080539]; EZH1 [BioGRID, HINT, HPRD, HuRI, IntAct, Lit-BM-17; PMID 9566901, 33514705, 33961781, 36351927, 9584197, 20211142, 19026780, 19026781, 27705803]; EZH2 [BioGRID, HINT, HPRD, HuRI, InnateDB, IntAct, Lit-BM-17; PMID 16314526, 17937919, 15225548, 21078963, 21123648, 22094255, 22439931, 22897849, 23280602, 24457600, 26496610, 27121947, 27739677, 27992714, 28072869, 28092155, 28111304, 28135235, 29348366, 32631994, 33479123, 33961781, 34591612, 35352560, 37733873, 9584197, 9584199, 9742080, 10581039, 15536069, 11158321, 15385962, 15882624, 18285464, 18931660, 19026780, 19026781, 20075857, 21135039, 21190999, 23624935, 24320048, 27705803]; H3C3 [BioGRID, HINT; PMID 17210640, 36351927]; HDAC1 [HINT, HPRD, SPIKE; PMID 10581039, 11124122, 22439931, 17145710]; HDAC2 [HINT, HPRD, InnateDB, Lit-BM-17, SPIKE; PMID 10581039, 11124122, 24457600, 17145710]; ITGA4 [HPRD, InnateDB; PMID 9765275]; ITGAE [HPRD, InnateDB; PMID 9765275]; ITGB7 [HPRD, InnateDB, Lit-BM-17; PMID 9765275]; PPP1R8 [HINT, HPRD; PMID 12788942, 17804093]; RACK1 [DIP, NetPath; PMID 20080539]; RNF2 [HINT, InnateDB; PMID 23238014, 24457600]; SUZ12 [HINT, IntAct; PMID 15225548, 20075857, 20543829, 21078963, 22439931, 23280602, 26496610, 27121947, 27122193, 27739677, 29211475, 29348366, 33479123, 33514705, 33961781, 35016035, 36351927, 37733873]; TGS1 [HPRD, Lit-BM-17, SPIKE; PMID 12943661, 16713569]; YY1 [HINT, HPRD, Lit-BM-17; PMID 11158321, 14610174]

Intercellular roles and location: intracellular, receptor
NetPath pathways: Tumor necrosis factor (TNF) alpha